Pathway figure: SNORA71A/mRNA/pathway interaction network constructed and visualized by Cytoscape software
Paper: SNORA71A Promotes Colorectal Cancer Cell Proliferation, Migration, and Invasion. Zhengxiang Zhang, et al. Biomed Res Int. 2020;2020:8284576. PMC7559222, F7
Text mining of the figure suggests these Homo sapiens genes: LEP, LBP, TNMD, MRAP, GGH, HBB, RPS21, EPB42, ALAS2, RPS14, SNRPA, AMY1A

Caption: The SNORA71A/mRNA/pathway interaction network constructed and visualized by Cytoscape software. The integrated SNORA71A/mRNA/pathway analysis. The red triangle shows SNORA71A, and the red Rhomboid quadrilateral presents the target mRNAs, respectively. Blue rectangle: signaling pathway.
